Pathway figure: Mechanistic pathway for PGA-catalyzed amoxicillin synthesis (Model 2)
Paper: Enzymatic Synthesis
of Amoxicillin in a Batch Reactor:
Mathematical Modeling, Sensitivity Analysis, and Experimental Validation. Artur Pedro Martins Neto, et al. ACS Omega. 2025 Jul 18;10(29). PMC12311728, F2

Caption: Mechanistic pathway for PGA-catalyzed amoxicillin synthesis (Model 2). Reaction steps: (a) substrate binding to enzyme; (b) acyl-enzyme (EAH) formation; (c) nucleophile attack yielding acyl-enzyme intermediate (EANu); (d) competing hydrolysis reactions forming byproduct POHPG; (e) product release regenerating free enzyme. Rate or equilibrium constants (K S, k 2, K N, k 3, k 4, k 5, k –4 and K P) are shown on the corresponding arrows
